Relations of Homo sapiens PRMT2 in Comparative Toxicogenomics Database, through Pathway Commons
Pathway Commons computed the links between genes from records about chemicals. Many just mean that two genes share a chemical or a treatment in the cited papers.

PRMT2 has its expression controlled by INS [PMID 28628672]; NOG [PMID 27188386].
PRMT2 is affected by (-)-demecolcine [PMID 23649840]; 1,2-dichloroethane [PMID 37028497]; 17beta-estradiol [PMID 31614463]; 3-isobutyl-1-methyl-7H-xanthine [PMID 28628672]; CGP 52608 [PMID 28238834]; Lactic Acid [PMID 30851411]; N(alpha)-methyl-L-tryptophan [PMID 31054353]; Selenium [PMID 19244175]; Vitamin E [PMID 19244175]; all-trans-retinoic acid [PMID 15498508, 33167477]; avobenzone [PMID 31016361]; benzo[a]pyrene [PMID 27901495]; berberine [PMID 27311644]; bisphenol A [PMID 25181051, 33670352]; bisphenol F [PMID 28628672]; calcitriol [PMID 16002434]; cisplatin [PMID 27392435]; copper(II) sulfate [PMID 19549813]; cyclosporin A [PMID 20106945]; dexamethasone [PMID 28628672]; dorsomorphin [PMID 27188386]; entinostat [PMID 26272509, 27188386]; geldanamycin [PMID 26705709]; hydroquinone O-beta-D-glucopyranoside [PMID 17103032]; indometacin [PMID 28628672].
PRMT2 is affected by kojic acid [PMID 16595896]; lead(0) [PMID 19921347]; obeticholic acid [PMID 15911693]; paracetamol [PMID 29067470]; ribavirin [PMID 34919946]; silicon dioxide [PMID 25351596]; sunitinib [PMID 31533062]; tamibarotene [PMID 15498508]; valproic acid [PMID 23179753, 29154799].
PRMT2 is in a complex with NR0B2; RORA.